yffMN
Escherichia coli K-12 MG1655, RegulonDB 14.5

Location: 2561368-2561993, forward strand
Promoter sequences: the transcription start is the capital letter

Genes in order:
1. yffM (b2444): CPZ-55 prophage; uncharacterized protein YffM
2. yffN (b2445): CPZ-55 prophage; uncharacterized protein YffN

Transcription units:
- yffM, yffN. Weak evidence.
